PGA2 (SGD:S000005093)
GO-CAM causal activity model. Organism: Saccharomyces cerevisiae S288C.

Annotated activities:
- PGA2 acts in protein transport [mutant phenotype: PMID 16943325]
- PGA2 has no recorded molecular function [no data found: GO_REF:0000015]
Other statements:
- PGA2 (located in endoplasmic reticulum) [high throughput direct assay: PMID 14562095]
- PGA2 (located in nuclear envelope) [high throughput direct assay: PMID 14690591]